Organism: Homo sapiens
Source: HumanCyc 17.1

Reaction steps:
1. creatine + ATP <=> creatine-phosphate + ADP + H+ (EC 2.7.3.2)
   enzyme: creatine kinase, encoded by CKM; cofactors: Mg2+; evidence: experimental, PMID 11570870, 4524644, 10882173. Note: This enzyme catalyzes the reversible transfer of the γ-phosphoryl group of ATP to creatine to produce ADP and Nω-phosphocreatine. Kinetic constants in the forward (pH 9.0, saturating ATP) and reverse (pH 7.0, saturating ADP) directions for the recombinant, cytosolic, muscle isoform expressed in Escherichia coli are shown here [PMID 11570870]. Creatine kinase is found in vertebrate tissues with high and fluctuating energy demand including muscle (skeletal and cardiac), brain, retina and spermatozoa. It appears to be absent in liver. Reviewed in [PMID 10893433]. In mammals and birds, four types of subunits are expressed in a species-specific, tissue-specific, and developmental stage-specific manner. Cytosolic muscle (M) and brain (B) subunits form MM, BB and MB isozymes. Two mitochondrial isoforms are found, the ubiquitous form expressed in brain, kidney and other tissues and the sarcomeric form expressed in skeletal and heart muscle cells [PMID 7808456]. Both of these forms form interconvertible homodimers and homooctamers. Evidence suggests that the homooctameric form is the predominant form in vivo and is important for its function (in [PMID 11154064]). In addition to vertebrate cytosolic and mitochondrial isoforms, a flagellar isoform is found in the spermatozoa of protochordates and some invertebrates (in [PMID 17329042]). Reviewed in [PMID 10893433]. Creatine kinase is a member of the highly conserved phosphagen (guanidino) kinases that also include arginine, glycoyamine, hypotaurocyamine, lombricine, opheline and thalassemine kinases. Creatine kinase is the only phosphagen kinase used by lower chordates and vertebrates. (in [PMID 17329042, 17932618]). A variety of creatine kinase assays exist, due to their use as clinical indicators of myocardial and skeletal muscle disorders and as a marker for myocardial infarction (reviewed in [PMID 15804623]). Structure-function relationships of the muscle isoform have been studied by site-directed mutagenesis [PMID 11570870, 15504039, 16981706]. The muscle isoform shows approximately 81% amino acid sequence identity with the brain isoform. However, the two isoforms showed differences in isoelectric heterogeneity and were immunologically distinct [PMID 10882173]. The crystal structure of this enzyme has been determined [PMID 11517911]. See also ubiquitous mitochondrial creatine kinase, sarcomeric mitochondrial creatine kinase, creatine kinase BB isoform and creatine kinase MB isoform.
   enzyme: Creatine kinase B-type, encoded by CKB; located in cytoplasm
   enzyme: Creatine kinase M-type, encoded by CKM
   enzyme: creatine kinase, encoded by CKMT2; cofactors: Mg2+; evidence: experimental, PMID 10674997, 9152853, 11154064. Note: This enzyme catalyzes the reversible transfer of the γ-phosphoryl group of ATP to creatine to produce ADP and Nω-phosphocreatine. The Km for Nω-phosphocreatine for the native, partially purified enzyme from normal human cardiac muscle was 1.19 mM [PMID 10674997]. For the recombinant enzyme expressed in Escherichai coli, kinetic constants were determined in the forward reaction (Nω-phosphocreatine synthesis) at pH 8, and in the reverse reaction (ATP synthesis) at pH 7. The ubiquitous and sarcomeric isozymes showed a different pH dependency on enzymatic activity in a pH stat assay. They both showed substrate synergy, especially in the forward reaction [PMID 11154064]. Creatine kinase is found in vertebrate tissues with high and fluctuating energy demand including muscle (skeletal and cardiac), brain, retina and spermatozoa. It appears to be absent in liver. Reviewed in [PMID 10893433]. In mammals and birds, four types of subunits are expressed in a species-specific, tissue-specific, and developmental stage-specific manner. Cytosolic muscle (M) and brain (B) subunits form MM, BB and MB isozymes. Two mitochondrial isoforms are found, the ubiquitous form expressed in brain, kidney and other tissues and the sarcomeric form expressed in skeletal and heart muscle cells [PMID 7808456]. Both of these forms form interconvertible homodimers and homooctamers. Evidence suggests that the homooctameric form is the predominant form in vivo and is important for its function (in [PMID 11154064]). In addition to vertebrate cytosolic and mitochondrial isoforms, a flagellar isoform is found in the spermatozoa of protochordates and some invertebrates (in [PMID 17329042]). Reviewed in [PMID 10893433]. Creatine kinase is a member of the highly conserved phosphagen (guanidino) kinases that also include arginine, glycoyamine, hypotaurocyamine, lombricine, opheline and thalassemine kinases. Creatine kinase is the only phosphagen kinase used by lower chordates and vertebrates. (in [PMID 17329042, 17932618]). A variety of creatine kinase assays exist, due to their use as clinical indicators of myocardial and skeletal muscle disorders and as a marker for myocardial infarction (reviewed in [PMID 15804623]). Native enzyme has been partially purified from normal human cardiac muscle [PMID 10674997, 9152853] and showed isoelectric heterogeneity [PMID 10674997]. Recombinant human mitochondrial ubiquitous and mitochondrial sarcomeric isozymes have been expressed in Escherichia coli and purified. Gel filtration chromatography of freshly purified recombinant human ubiquitous and sarcomeric mitochondrial creatine kinases showed Stokes radii that corresponded to the calculated molecular mass of octamers. Both octamers had isoelectric points at about pH 7.7 based on agarose gel isoelectric focusing. They were also visualized by transmission electron microscopy [PMID 11154064]. They show 80% amino acid sequence identity (in [PMID 11154064]. See also ubiquitous mitochondrial creatine kinase, creatine kinase MM isoform, creatine kinase BB isoform and creatine kinase MB isoform.
   enzyme: creatine kinase, encoded by CKB; cofactors: Mg2+; inhibited by 4-hydroxy-2-nonenal; evidence: experimental, PMID 10854850, 10882173. Note: This enzyme catalyzes the reversible transfer of the γ-phosphoryl group of ATP to creatine to produce ADP and Nω-phosphocreatine. Purified, recombinant, His-tagged enzyme overexpressed in COS-7 cells was assayed for activity in the reverse direction (ATP synthesis) [PMID 10854850]. Purified, recombinant enzyme expressed in Escherichia coli was assayed in the forward direction [PMID 10882173]. Creatine kinase is found in vertebrate tissues with high and fluctuating energy demand including muscle (skeletal and cardiac), brain, retina and spermatozoa. It appears to be absent in liver. Reviewed in [PMID 10893433]. In mammals and birds, four types of subunits are expressed in a species-specific, tissue-specific, and developmental stage-specific manner. Cytosolic muscle (M) and brain (B) subunits form MM, BB and MB isozymes. Two mitochondrial isoforms are found, the ubiquitous form expressed in brain, kidney and other tissues and the sarcomeric form expressed in skeletal and heart muscle cells [PMID 7808456]. Both of these forms form interconvertible homodimers and homooctamers. Evidence suggests that the homooctameric form is the predominant form in vivo and is important for its function (in [PMID 11154064]). In addition to vertebrate cytosolic and mitochondrial isoforms, a flagellar isoform is found in the spermatozoa of protochordates and some invertebrates (in [PMID 17329042]). Reviewed in [PMID 10893433]. Creatine kinase is a member of the highly conserved phosphagen (guanidino) kinases that also include arginine, glycoyamine, hypotaurocyamine, lombricine, opheline and thalassemine kinases. Creatine kinase is the only phosphagen kinase used by lower chordates and vertebrates. (in [PMID 17329042, 17932618]). A variety of creatine kinase assays exist, due to their use as clinical indicators of myocardial and skeletal muscle disorders and as a marker for myocardial infarction (reviewed in [PMID 15804623]). The brain isoform shows approximately 81% amino acid sequence identity with the muscle isoform. However, the two isoforms showed differences in isoelectric heterogeneity and were immunologically distinct [PMID 10882173]. Recombinant, His-tagged enzyme has been overexpressed in COS-7 cells and purified. Its structure-function relationships were investigated by site-directed mutagenesis [PMID 10854850]. See also ubiquitous mitochondrial creatine kinase, sarcomeric mitochondrial creatine kinase, creatine kinase MM isoform and creatine kinase MB isoform.
   enzyme: creatine kinase, encoded by CKMT1A; cofactors: Mg2+; evidence: experimental, PMID 10674997, 11154064. Note: This enzyme catalyzes the reversible transfer of the γ-phosphoryl group of ATP to creatine to produce ADP and Nω-phosphocreatine. The Km for Nω-phosphocreatine for the native, partially purified enzyme from normal human brain was 1.07 mM [PMID 10674997]. For the recombinant enzyme expressed in Escherichai coli, kinetic constants were determined in the forward reaction (Nω-phosphocreatine) at pH 8, and in the reverse reaction (ATP synthesis) at pH 7. The ubiquitous and sarcomeric isozymes showed a different pH dependency on enzymatic activity in a pH stat assay. They both showed substrate synergy, especially in the forward reaction [PMID 11154064]. Creatine kinase is found in vertebrate tissues with high and fluctuating energy demand including muscle (skeletal and cardiac), brain, retina and spermatozoa. It appears to be absent in liver. Reviewed in [PMID 10893433]. In mammals and birds, four types of subunits are expressed in a species-specific, tissue-specific, and developmental stage-specific manner. Cytosolic muscle (M) and brain (B) subunits form MM, BB and MB isozymes. Two mitochondrial isoforms are found, the ubiquitous form expressed in brain, kidney and other tissues and the sarcomeric form expressed in skeletal and heart muscle cells [PMID 7808456]. Both of these forms form interconvertible homodimers and homooctamers. Evidence suggests that the homooctameric form is the predominant form in vivo and is important for its function (in [PMID 11154064]). In addition to vertebrate cytosolic and mitochondrial isoforms, a flagellar isoform is found in the spermatozoa of protochordates and some invertebrates (in [PMID 17329042]). Reviewed in [PMID 10893433]. Creatine kinase is a member of the highly conserved phosphagen (guanidino) kinases that also include arginine, glycoyamine, hypotaurocyamine, lombricine, opheline and thalassemine kinases. Creatine kinase is the only phosphagen kinase used by lower chordates and vertebrates. (in [PMID 17329042, 17932618]). A variety of creatine kinase assays exist, due to their use as clinical indicators of myocardial and skeletal muscle disorders and as a marker for myocardial infarction (reviewed in [PMID 15804623]). The crystal structure of this enzyme showed it to be a homooctamer of four dimers [PMID 10737943]. Native enzyme was partially purified from normal human brain tissue and showed isoelectric heterogeneity [PMID 10674997]. Recombinant human mitochondrial ubiquitous and mitochondrial sarcomeric isozymes have been expressed in Escherichia coli and purified. Gel filtration chromatography of freshly purified recombinant human ubiquitous and sarcomeric mitochondrial creatine kinases showed Stokes radii that corresponded to the calculated molecular mass of octamers. Both octamers had isoelectric points at about pH 7.7 based on agarose gel isoelectric focusing. They were also visualized by transmission electron microscopy [PMID 11154064]. They show 80% amino acid sequence identity (in [PMID 11154064]. The human mitochondrial ubiquitous isoform is apparently encoded by two identical genes HS09498 and HS09820 that are located in close proximity on human chromosome 15 (see the Summary section for Entrez Gene entries GeneID: 548596 and GeneID: 1159). See also sarcomeric mitochondrial creatine kinase, creatine kinase MM isoform, creatine kinase BB isoform and creatine kinase MB isoform.
   enzyme: Creatine kinase S-type, mitochondrial, encoded by CKMT2; located in mitochondrion. Note: The subunit apparent molecular mass was determined by SDS-PAGE [PMID 9152853].
   enzyme: creatine kinase, encoded by CKM + CKB; cofactors: Mg2+; evidence: experimental, PMID 7410371, 4524644. Note: This enzyme catalyzes the reversible transfer of the γ-phosphoryl group of ATP to creatine to produce ADP and Nω-phosphocreatine. Normal, enzymatically active heterodimeric MB isozyme was prepared from purified muscle and brain component polypeptide chains and analyzed using steady state kinetics [PMID 7410371]. Partially purified MM, BB and MB isoforms were anlayzed kinetically. The MB isoform showed intermediate values between the MM and BB isoforms in velocity versus substrate response using a luciferase-based assay system [PMID 4524644]. Creatine kinase is found in vertebrate tissues with high and fluctuating energy demand including muscle (skeletal and cardiac), brain, retina and spermatozoa. It appears to be absent in liver. Reviewed in [PMID 10893433]. In mammals and birds, four types of subunits are expressed in a species-specific, tissue-specific, and developmental stage-specific manner. Cytosolic muscle (M) and brain (B) subunits form MM, BB and MB isozymes. Two mitochondrial isoforms are found, the ubiquitous form expressed in brain, kidney and other tissues and the sarcomeric form expressed in skeletal and heart muscle cells [PMID 7808456]. Both of these forms form interconvertible homodimers and homooctamers. Evidence suggests that the homooctameric form is the predominant form in vivo and is important for its function (in [PMID 11154064]). In addition to vertebrate cytosolic and mitochondrial isoforms, a flagellar isoform is found in the spermatozoa of protochordates and some invertebrates (in [PMID 17329042]). Reviewed in [PMID 10893433]. Creatine kinase is a member of the highly conserved phosphagen (guanidino) kinases that also include arginine, glycoyamine, hypotaurocyamine, lombricine, opheline and thalassemine kinases. Creatine kinase is the only phosphagen kinase used by lower chordates and vertebrates. (in [PMID 17329042, 17932618]). A variety of creatine kinase assays exist, due to their use as clinical indicators of myocardial and skeletal muscle disorders and as a marker for myocardial infarction (reviewed in [PMID 15804623]). The muscle and brain isoforms show approximately 81% amino acid sequence identity. However, the two isoforms showed differences in isoelectric heterogeneity and were immunologically distinct [PMID 10882173]. This enzyme is a heterodimer of the M and B subunits and is found in skeletal and heart muscle (in [PMID 10854850]). See also ubiquitous mitochondrial creatine kinase, sarcomeric mitochondrial creatine kinase, creatine kinase MM isoform and creatine kinase BB isoform.

Genes (4): CKM, CKB, CKMT2, CKMT1A

Pathway name: creatine-phosphate biosynthesis

Identifier: PWY-6158
Pathway class: Metabolic Regulator Biosynthesis; Amide, Amidine, Amine, and Polyamine Biosynthesis
Evidence: computational, experimental
References: PMID 10893433

Summary:
General Background creatine (see pathway glycine degradation (creatine biosynthesis)) is reversibly phosphorylated by creatine kinase to create a cellular pool of Nω-phosphocreatine (phosphocreatine, phosphoryl-creatine). This pool stores high energy phosphate for the replenishment of ATP during periods of high, or fluctuating energy demand in cells and tissues. Creatine kinase therefore plays an important role in energy homeostasis of cells such as muscle cells, that have intermittent, high energy requirements. Phosphagen kinase systems such as this are found in the tissues of most vertebrates (reviewed in [PMID 5071177, 10893433]). A variety of creatine kinase assays exist, due to their use as clinical indicators of myocardial and skeletal muscle disorders and as a marker for myocardial infarction (reviewed in [PMID 15804623]). About This Pathway In fast-twitch skeletal muscle cells a cytosolic pool of Nω-phosphocreatine is available to immediately regenerate ATP that is needed during bursts of activity. However, in tissues and cells such as slow-twitch skeletal muscle, heart and spermatozoa, a continuous delivery of high-energy phosphate to sites of ATP use is necessary. A buffer model for the former example and a transport (shuttle) model for the latter examples have been proposed for creatine kinase function. However, these models are not static and the creatine kinase system appears to be highly flexible and adaptable to the requirements of a given tissue. Reviewed in [PMID 10893433]. Both cytosolic and mitochondrial isoforms of creatine kinase participate in this important cellular high energy phosphate buffering and high energy phosphate transport system. The cytosolic isoforms are dimers and the mitochondrial isoforms are octamers that can dissociate into dimers. Creatine kinase is often localized at cellular sites of ATP generation where it creates a pool of Nω-phosphocreatine, or at sites of ATP consumption where it uses Nω-phosphocreatine to restore the balance of ATP and ADP (in [PMID 11154064]). Nω-phosphocreatine can undergo spontaneous conversion directly to creatinine, or to creatinine phosphate, which can then spontaneously convert to creatinine. creatinine is normally excreted in the urine. Reviewed in [PMID 10893433].
